A compound

Properties
- Formula: C15H14O4
- Exact mass: 258.0892
- Mol weight: 258.27

Reactions
- (R)-Dihydrodaidzein <=> this compound (R13060)

Pathways
- Degradation of flavonoids (map00946)

Classification
- Dietary phytochemicals [br08012.html] > Flavonoids

Name of this compound: O-Desmethylangolensin
KEGG compound C22559

Cross-references
- CAS: 21255-69-6
- PubChem: 497619918
